EC 3.5.1.95: N-malonylurea hydrolase

Other names: ureidomalonase
Class: Hydrolases (EC 3.-.-.-) > Acting on carbon-nitrogen bonds, other than peptide bonds (EC 3.5.-.-) > In linear amides (EC 3.5.1.-)
Reaction catalysed:
- 3-oxo-3-ureidopropanoate + H2O = malonate + urea + H(+)
Rhea reactions: 3-oxo-3-ureidopropanoate + H2O = malonate + urea + H(+) (RHEA:17361)
Comments:
- Forms part of the oxidative pyrimidine-degrading pathway in some microorganisms, along with EC 1.17.99.4 and EC 3.5.2.1.
